Reactions and enzymes of one metabolic pathway
1. methylarsonous acid + H+ = methylarsonous acid + H+
   enzyme: no enzyme assigned
   note: natural substrates
   ids: MetaCyc RXN-21023
Gene names in square brackets are Swiss-Prot proteins with that EC number.

Pathway: methylarsonous acid detoxification I (MetaCyc pathway; reactions matched in BKMS-react)